MNXR156374: Transport of 3-Hydroxy-Glutarate, Extracellular

Reaction: 3-hydroxyglutarate [side 1] = 3-hydroxyglutarate [side 2]
Mass and charge balanced. Transport between compartments.
Compounds:
- 3-hydroxyglutarate (MNXM36521; chebi:191379), C5H6O5, charge -2, SMILES O=C([O-])CC(O)CC(=O)[O-]

The same reaction in each source database:
- BiGG 3OHGLUTACte (Transport of 3-Hydroxy-Glutarate, Extracellular): 3-Hydroxy-Glutarate [extracellular] = 3-Hydroxy-Glutarate [cytosol]
- BiGG 3OHGLUTACtm (Transport of 3-Hydroxy-Glutarate, Mitochondrial): 3-Hydroxy-Glutarate [cytosol] = 3-Hydroxy-Glutarate [mitochondrion]
- BiGG EX_3ohglutac_e (Excahnge of 3-Hydroxy-Glutarate): 3-Hydroxy-Glutarate [model boundary] = 3-Hydroxy-Glutarate [extracellular]
- VMH 3OHGLUTACte: 3-Hydroxy-Glutarate [cytosol] => 3-Hydroxy-Glutarate [extracellular]
- VMH 3OHGLUTACtm: 3-Hydroxy-Glutarate [mitochondrion] => 3-Hydroxy-Glutarate [cytosol]
